Ankrah2021 - Genome scale metabolic model of Drosophila gut microbe Acetobacter fabarum (BioModels MODEL2002040002): Histidine biosynthesis
Organism: Acetobacter fabarum
9 reactions and 12 genes.

reaction | equation | compartment | EC | gene rule | PMID
ATPPRT: ATP phosphoribosyltransferase | ATP + 5-Phospho-alpha-D-ribose 1-diphosphate -> Diphosphate + 1-(5-Phosphoribosyl)-ATP | cytoplasm | 2.4.2.17 | HK20_12800 or HK20_03210 | -
PRATPP: Phosphoribosyl-ATP pyrophosphatase | H2O + 1-(5-Phosphoribosyl)-ATP -> H+ + Diphosphate + 1-(5-Phosphoribosyl)-AMP | cytoplasm | 3.6.1.31 | fig|1670660.4.peg.3100 and HK20_11725 | -
PRAMPC: Phosphoribosyl-AMP cyclohydrolase | H2O + 1-(5-Phosphoribosyl)-AMP -> 1-(5-Phosphoribosyl)-5-[(5-phosphoribosylamino)methylideneamino]imidazole-4-carboxamide | cytoplasm | 3.5.4.19 | HK20_11725 | -
PRMICI: 1-(5-phosphoribosyl)-5-[(5-phosphoribosylamino)methylideneamino)imidazole-4-carboxamide isomerase | 1-(5-Phosphoribosyl)-5-[(5-phosphoribosylamino)methylideneamino]imidazole-4-carboxamide <-> 5-[(5-phospho-1-deoxyribulos-1-ylamino)methylideneamino]-1-(5-phosphoribosyl)imidazole-4-carboxamide | cytoplasm | 5.3.1.16 | HK20_04490 | -
IG3PS: Imidazole-glycerol-3-phosphate synthase | L-Glutamine + 5-[(5-phospho-1-deoxyribulos-1-ylamino)methylideneamino]-1-(5-phosphoribosyl)imidazole-4-carboxamide -> 5-Amino-1-(5-Phospho-D-ribosyl)imidazole-4-carboxamide + D-erythro-1-(Imidazol-4-yl)glycerol 3-phosphate + L-Glutamate + H+ | cytoplasm | 2.4.2.- | HK20_04495 and HK20_04480 | -
IGPDH: Imidazoleglycerol-phosphate dehydratase | D-erythro-1-(Imidazol-4-yl)glycerol 3-phosphate -> H2O + 3-(Imidazol-4-yl)-2-oxopropyl phosphate | cytoplasm | 4.2.1.19 | HK20_04475 | -
HSTPT: Histidinol-phosphate transaminase | L-Glutamate + 3-(Imidazol-4-yl)-2-oxopropyl phosphate -> 2-Oxoglutarate + L-Histidinol phosphate | cytoplasm | 2.6.1.9 | HK20_02865 or HK20_05770 | -
HISTP: Histidinol-phosphatase | H2O + L-Histidinol phosphate -> L-Histidinol + Phosphate | cytoplasm | 3.1.3.15 | HK20_01425 | -
HISTD: Histidinol dehydrogenase | H2O + L-Histidinol + 2 Nicotinamide adenine dinucleotide -> 3 H+ + L-Histidine + 2 Nicotinamide adenine dinucleotide - reduced | cytoplasm | 1.1.1.23 | HK20_12805 | -

Genes: HK20_12800, HK20_03210, fig|1670660.4.peg.3100, HK20_11725, HK20_04490, HK20_04495, HK20_04480, HK20_04475, HK20_02865, HK20_05770, HK20_01425, HK20_12805